A human disease entry

Genes
* TULP3 (TUB like protein 3)

This disease is Hepatorenocardiac degenerative fibrosis.
KEGG disease H02748
Category: Congenital malformation

Hepatorenocardiac degenerative fibrosis (HRCDF) is a rare autosomal recessive disorder characterized by multiorgan fibrosis. Patients present progressive fibrotic liver disease and variable kidney and heart disease. It has been reported that mutations in TULP3 cause this disease. TULP3 encodes a critical adaptor protein for ciliary trafficking.

Classification
* Human diseases in ICD-11 classification > 20 Developmental anomalies > Multiple developmental anomalies or syndromes > LD2F  Syndromes with multiple structural anomalies, without predominant body system involvement

Cross-references
* ICD-11: LD2F.Y
* OMIM: 619902

References
* Devane J et al. Progressive liver, kidney, and heart degeneration in children and adults affected by TULP3 mutations. Am J Hum Genet 109:928-943 (2022) doi:10.1016/j.ajhg.2022.03.015
